The OmpG Porin (OmpG) Family (TC 1.B.21)

Transporter Classification Database family. Class 1: Channels/Pores; subclass 1.B: β-Barrel Porins. Superfamily: Outer Membrane Pore-forming Protein I (OMPP-I) Superfamily. 12 transport systems.

1.B.21.1.1  Non-specific, 14 β-stranded monomeric OmpG porin (Conlan et al. 2000). pH-induced conformational changes of OmpG have been studied after reconstitution in native E. coli lipids (Mari et al., 2010). Encoded by a gene in a gene cluster also encoding an ABC sugar uptake system (TC# 3.A.1.1.46), a glucosyl hydrolase and two oxidoreductases. Therefore it's phsiological function may be glucoside uptake. At neutral/high pH, the channel is open and permeable to substrates of size up to 900Da. At acidic pH, loop L6 folds across the channel and blocks the pore. The channel blockage at acidic pH appears to be triggered by the protonation of a histidine pair on neighboring β-strands, which repel one another, resulting in the rearrangement of loop L6 and channel closure (Köster et al. 2015). Crystallization and analysis by electron microscopy and X-ray crystallography revealed the fundamental mechanisms essential for channel activity. A 28 aa extension has been added to the 14 β-TMS barrel to make a 16 β-TMS barrel with normal activity and stability but differing pH sensitivity (Korkmaz et al. 2015). A minimized OmpG porin of only 220 aas still exhibits gating, but it was 5-fold less frequent than in native OmpG. The residual gating of the minimal pore is independent of L6 rearrangements and involves narrowing of the ion conductance pathway, most probably driven by global stretching-flexing deformations of the membrane-embedded β-barrel (Grosse et al. 2014). pH-dependent gating is controlled by an electrostatic interaction network formed between the gating loop and charged residues in the lumen (Perez-Rathke et al. 2018). 3-d structures of the protein in lipid bilayers have been solved (Retel et al. 2017). OmpG may provide a route for D-lactate/D-3-hydroxybutyrate oligo-ester secretion as well as sugar uptake (Utsunomia et al. 2017). OmpG lacks a central constriction and has an exceptionally wide pore diameter of about 13 Å. The equatorial plane of OmpG harbors an annulus of four alternating basic and acidic patches, and manipulation of charge distribution in the arginine and glutamate clusters alters sugar specificity and ion selectivity (Schmitt et al. 2019).
Example: OmpG of E. coli [Proteobacteria]
Substrates: molecule
Protein: ompG (P76045) - Outer membrane porin G - Escherichia coli (strain K12) - Cell outer membrane / Multi-pass membrane protein
Structures: 2F1C, 2IWV, 2IWW, 2JQY, 2WVP, 2X9K, 4CTD, 5MWV, 6OQH
PMIDs: 9721282, 9278503, 16738553, 11758943
Pfam: PF09381

1.B.21.1.2  Putative porin
Example: Putative porin of Fusobacterium mortiferum [Fusobacteria]
Substrates: molecule
Protein: C3WB45 - Putative uncharacterized protein - Fusobacterium mortiferum ATCC 9817 - 1 TMS

1.B.21.1.3  Uncharacterized protein of 355 aas
Example: UP of Sebaldella termitidis [Fusobacteria]
Protein: D1AL54 - Uncharacterized protein - Sebaldella termitidis (strain ATCC 33386 / NCTC 11300)

1.B.21.1.4  OmpG family monomeric porin of 331 aa
Example: OmpG homolog of Chania multitudinisentens
Substrates: molecule
Protein: WP_024910978.1 - OmpG family monomeric porin - Chania multitudinisentens - 1 TMS

1.B.21.2.1  Putative porin
Example: Putative porin of E. coli [γ-Proteobacteria]
Substrates: molecule
Protein: F4VWJ2 - Putative uncharacterized protein - Escherichia coli H299 - 1 TMS

1.B.21.2.2  Putative porin of 361 aas
Example: Putative porin of Providencia burhodogranariea [Proteobacteria]
Substrates: molecule
Protein: K8WTJ8 - Uncharacterized protein - Providencia burhodogranariea DSM 19968 - 1 TMS

1.B.21.2.3  OmpG of 299 aas and 1 N-terminal TMS.
Example: OmpG of Sebaldella termitidis
Protein: WP_012860170.1 - OmpG family monomeric porin - Sebaldella termitidis - 1 TMS

1.B.21.2.4  Uncharacterized porin homolog of 308 aas with 1 N-terminal TMS.
Example: UP of Photobacterium gaetbulicola
Protein: WP_044624455.1 - hypothetical protein - Photobacterium gaetbulicola - 1 TMS

1.B.21.2.5  Uncharacterized porin of 333 aas and 1 N-terminal TMS.
Example: UP of E. coli
Substrates: molecule
Protein: EEW1721302.1 - hypothetical protein D9H75_22760 - Escherichia coli - 1 TMS

1.B.21.3.1  Putative porin
Example: Putative porin of Vibrio sinaloensis [Proteobacteria]
Substrates: molecule
Protein: E8M3M3 - Uncharacterized protein - Vibrio sinaloensis DSM 21326

1.B.21.3.2  Putative porin
Example: Putative porin of Vibrio harveyi [γ-Proteobacteria]
Substrates: molecule
Protein: D0X4R0 - Putative uncharacterized protein - Vibrio harveyi 1DA3

1.B.21.3.3  Putative porin
Example: Putative porin of Vibrio parahaemolyticus [γ-Proteobacteria]
Substrates: molecule
Protein: B8K3G3 - Putative uncharacterized protein - Vibrio parahaemolyticus 16